Reaction: 2-oxoglutarate (MNXM1368744) + L-methionine (MNXM738804) = 4-methylsulfanyl-2-oxobutanoate (MNXM276) + L-glutamate (MNXM741173)
Mass and charge balanced.
Compounds:
- 2-oxoglutarate (MNXM1368744; chebi:16810), C5H4O5, charge -2, SMILES O=C([O-])CCC(=O)C(=O)[O-]
- L-methionine (MNXM738804; chebi:57844), C5H11NO2S, charge 0, SMILES CSCC[C@H]([NH3+])C(=O)[O-]
- 4-methylsulfanyl-2-oxobutanoate (MNXM276; chebi:16723), C5H7O3S, charge -1, SMILES CSCCC(=O)C(=O)[O-]
- L-glutamate (MNXM741173; chebi:29985), C5H8NO4, charge -1, SMILES [NH3+][C@@H](CCC(=O)[O-])C(=O)[O-]

The same reaction in each source database:
- BiGG: 2-Oxoglutarate + H+ + L-Methionine = L-Glutamate + 4-Methylthio-2-oxobutanoate
- BiGG: 2-Oxoglutarate + L-Methionine = L-Glutamate + 2-keto-4-methylthiobutyrate
- KEGG: 4-Methylthio-2-oxobutanoic acid + L-Glutamate <=> L-Methionine + 2-Oxoglutarate
- MetaCyc: L-methionine + 2-oxoglutarate <=> 4-(methylsulfanyl)-2-oxobutanoate + L-glutamate
- Rhea: L-methionine + 2-oxoglutarate = 4-methylsulfanyl-2-oxobutanoate + L-glutamate
- SABIO-RK: L-Glutamate + 4-Methylthio-2-oxobutanoate = L-Methionine + 2-Oxoglutarate
- ModelSEED: L-Glutamate + 4-methylthio 2-oxobutyrate = 2-Oxoglutarate + L-Methionine
- VMH: L-glutamate + 2-keto-4-methylthiobutyrate => 2-Oxoglutarate + L-methionine

Names: Methionine transaminase; 2-keto-4-methylthiobutyrate transamination; R07396; rxn943_m; tyrosine transaminase; aromatic-amino-acid transaminase; methionine transaminase
EC numbers: 2.6.1.5 (tyrosine transaminase); 2.6.1.57 (aromatic-amino-acid transaminase); 2.6.1.88 (methionine transaminase)
Source identifiers: BiGG ARAT, BiGG UNK3, KEGG R07396, MetaCyc RXN-14147, Rhea 25796, SABIO-RK 8465, ModelSEED rxn05108, ModelSEED rxn32249, VMH UNK3, VMH UNK3r
MetaNetX MNXR95923
